Reactions of EC class 3.4.21 outside named pathways (BKMS-react) (part 1 of 2)

1. angiotensin II + H2O = angiotensin-(1-7) + L-phenylalanine
   enzyme: prolyl oligopeptidase (EC 3.4.21.26)
   note: natural substrates, peptide
   ids: MetaCyc RXN-11112; SABIO-RK 13097; BRENDA BR48643
2. Limulus proclotting enzyme + H2O = Active clotting enzyme
   enzyme: limulus clotting factor B (EC 3.4.21.85)
   note: natural substrates, protein
   ids: MetaCyc 3.4.21.85-RXN; BRENDA BS15759
3. Factor V + H2O = Factor Va
   enzyme: Snake venom factor V activator (EC 3.4.21.95)
   note: natural substrates, protein
   ids: MetaCyc 3.4.21.95-RXN; BRENDA BS17195
4. protein + H2O = peptides
   enzyme:  (EC 3.4.21); acrosin (EC 3.4.21.10); sedolisin (EC 3.4.21.100); C-terminal processing peptidase (EC 3.4.21.102); physarolisin (EC 3.4.21.103); hepsin (EC 3.4.21.106); peptidase Do (EC 3.4.21.107); HtrA2 peptidase (EC 3.4.21.108); site-1 protease (EC 3.4.21.112); stratum corneum chymotryptic enzyme (EC 3.4.21.117); kallikrein 8 (EC 3.4.21.118); alpha-lytic endopeptidase (EC 3.4.21.12); glutamyl endopeptidase (EC 3.4.21.19); cathepsin G (EC 3.4.21.20); cucumisin (EC 3.4.21.25); prolyl oligopeptidase (EC 3.4.21.26); plasma kallikrein (EC 3.4.21.34); tissue kallikrein (EC 3.4.21.35); pancreatic elastase (EC 3.4.21.36); leukocyte elastase (EC 3.4.21.37); chymase (EC 3.4.21.39); cerevisin (EC 3.4.21.48); hypodermin C (EC 3.4.21.49); lysyl endopeptidase (EC 3.4.21.50); Leucyl endopeptidase (EC 3.4.21.57); Tryptase (EC 3.4.21.59); Kexin (EC 3.4.21.61); Subtilisin (EC 3.4.21.62); Oryzin (EC 3.4.21.63); peptidase K (EC 3.4.21.64); Thermomycolin (EC 3.4.21.65); Thermitase (EC 3.4.21.66); Endopeptidase So (EC 3.4.21.67); Pancreatic endopeptidase E (EC 3.4.21.70); Pancreatic elastase II (EC 3.4.21.71); Myeloblastin (EC 3.4.21.76); granzyme A (EC 3.4.21.78); granzyme B (EC 3.4.21.79); Streptogrisin A (EC 3.4.21.80); Streptogrisin B (EC 3.4.21.81); Glutamyl endopeptidase II (EC 3.4.21.82); Togavirin (EC 3.4.21.90); Flavivirin (EC 3.4.21.91); Proprotein convertase 1 (EC 3.4.21.93); proprotein convertase 2 (EC 3.4.21.94); Lactocepin (EC 3.4.21.96); assemblin (EC 3.4.21.97); spermosin (EC 3.4.21.99)
   note: natural substrates, generic, protein
   ids: MetaCyc 3.4.21.10-RXN,3.4.21.100-RXN,3.4.21.102-RXN,3.4.21.106-RXN,3.4.21.107-RXN,3.4.21.108-RXN,3.4.21.112-RXN,3.4.21.117-RXN,3.4.21.118-RXN,3.4.21.12-RXN,3.4.21.19-RXN,3.4.21.20-RXN,3.4.21.25-RXN,3.4.21.26-RXN,3.4.21.34-RXN,3.4.21.35-RXN,3.4.21.36-RXN,3.4.21.37-RXN,3.4.21.39-RXN,3.4.21.48-RXN,3.4.21.49-RXN,3.4.21.50-RXN,3.4.21.57-RXN,3.4.21.59-RXN,3.4.21.61-RXN,3.4.21.62-RXN,3.4.21.63-RXN,3.4.21.64-RXN,3.4.21.65-RXN,3.4.21.66-RXN,3.4.21.67-RXN,3.4.21.70-RXN,3.4.21.71-RXN,3.4.21.76-RXN,3.4.21.78-RXN,3.4.21.79-RXN,3.4.21.80-RXN,3.4.21.81-RXN,3.4.21.82-RXN,3.4.21.87-RXN,3.4.21.90-RXN,3.4.21.91-RXN,3.4.21.93-RXN,3.4.21.94-RXN,3.4.21.96-RXN,3.4.21.97-RXN,3.4.21.99-RXN,3.4.22.1-RXN,3.4.22.10-RXN,3.4.22.15-RXN,3.4.22.16-RXN,3.4.22.17-RXN,3.4.22.2-RXN,3.4.22.27-RXN,3.4.22.3-RXN,3.4.22.30-RXN,3.4.22.31-RXN,3.4.22.32-RXN,3.4.22.33-RXN,3.4.22.34-RXN,3.4.22.35-RXN,3.4.22.37-RXN,3.4.22.38-RXN,3.4.22.39-RXN,3.4.22.41-RXN,3.4.22.42-RXN,3.4.22.43-RXN,3.4.22.44-RXN,3.4.22.46-RXN,3.4.22.50-RXN,3.4.22.51-RXN,3.4.22.6-RXN,3.4.22.67-RXN,3.4.22.7-RXN,3.4.22.8-RXN,3.4.23.1-RXN,3.4.23.12-RXN,3.4.23.16-RXN,3.4.23.18-RXN,3.4.23.19-RXN,3.4.23.2-RXN,3.4.23.20-RXN,3.4.23.21-RXN,3.4.23.22-RXN,3.4.23.23-RXN,3.4.23.24-RXN,3.4.23.25-RXN,3.4.23.26-RXN,3.4.23.27-RXN,3.4.23.28-RXN,3.4.23.29-RXN,3.4.23.3-RXN,3.4.23.30-RXN,3.4.23.31-RXN,3.4.23.32-RXN,3.4.23.34-RXN,3.4.23.40-RXN,3.4.23.41-RXN,3.4.23.42-RXN,3.4.23.44-RXN,3.4.23.5-RXN,3.4.24.1-RXN,3.4.24.11-RXN,3.4.24.12-RXN,3.4.24.15-RXN,3.4.24.17-RXN,3.4.24.18-RXN,3.4.24.20-RXN,3.4.24.21-RXN,3.4.24.22-RXN,3.4.24.23-RXN,3.4.24.24-RXN,3.4.24.25-RXN,3.4.24.27-RXN,3.4.24.28-RXN,3.4.24.29-RXN,3.4.24.30-RXN,3.4.24.31-RXN,3.4.24.33-RXN,3.4.24.34-RXN,3.4.24.35-RXN,3.4.24.36-RXN,3.4.24.37-RXN,3.4.24.38-RXN,3.4.24.39-RXN,3.4.24.40-RXN,3.4.24.41-RXN,3.4.24.42-RXN,3.4.24.43-RXN,3.4.24.44-RXN,3.4.24.45-RXN,3.4.24.46-RXN,3.4.24.47-RXN,3.4.24.48-RXN,3.4.24.49-RXN,3.4.24.50-RXN,3.4.24.51-RXN,3.4.24.52-RXN,3.4.24.53-RXN,3.4.24.54-RXN,3.4.24.55-RXN,3.4.24.6-RXN,3.4.24.60-RXN,3.4.24.61-RXN,3.4.24.62-RXN,3.4.24.63-RXN,3.4.24.65-RXN,3.4.24.66-RXN,3.4.24.67-RXN,3.4.24.69-RXN,3.4.24.72-RXN,3.4.24.73-RXN,3.4.24.74-RXN,3.4.24.76-RXN,3.4.24.77-RXN,3.4.24.83-RXN,3.4.25.1-RXN,RXN-11694,RXN-11699,RXN-12014,RXN-12015,RXN-12018,RXN0-3182,RXN0-3221,RXN0-5103,RXN0-5195; BRENDA BS365037
5. fibrinogen + H2O = fibrin + fibrinopeptide A + fibrinopeptide B
   enzyme: thrombin (EC 3.4.21.5)
   note: natural substrates, generic
   ids: MetaCyc 3.4.21.5-RXN; BRENDA BS365555
6. casein + H2O = peptides
   enzyme: xanthomonalisin (EC 3.4.21.101); Oligopeptidase B (EC 3.4.21.83)
   note: natural substrates, generic, polymer
   ids: MetaCyc 3.4.21.101-RXN,3.4.21.83-RXN,3.4.24.16-RXN,3.4.24.70-RXN; BRENDA BS367602
7. factor X + H2O = activated factor X
   enzyme: coagulation factor VIIa (EC 3.4.21.21); coagulation factor IXa (EC 3.4.21.22)
   note: This enzyme from the venom of Russell's viper (|FRAME: TAX-8707|) specifically activates several components of the blood clotting system, including coagulation factor X, coagulation factor IX and protein C by cleavage of Arg-X bonds.  The enzyme comprises a heavy (59 kDa) and a heterogeneous light (18-21 kDa) chain. Contains |FRAME: CA+2| and |FRAME: ZN+2|. The heavy chain contains the zinc-binding endopeptidase domain and a disintegrin. In peptidase family M12 (astacin family).; natural substrates
   ids: MetaCyc 3.4.21.21-RXN,3.4.21.22-RXN,3.4.22.26-RXN,3.4.24.58-RXN; SABIO-RK 6645; BRENDA BS373189,BS74158
8. factor VII + H2O = factor VIIa
   enzyme: coagulation factor XIIa (EC 3.4.21.38)
   note: This enzyme catalyzes the selective cleavage of Arg | Ile bonds in |FRAME: Factor-VII "factor VII"| to form |FRAME: Factor-VIIa "factor VIIa"| and and |FRAME: Factor-XI "factor XI"| to form |FRAME: Factor-XIa "factor XIa"|. Also activates plasminogen and plasma prokallikrein. Formed from the proenzyme, |FRAME: Factor-XII "factor XII"|, by plasma kallikrein or |FRAME: Factor-XIIa "factor XIIa"| itself. In peptidase family S1 (trypsin family).; natural substrates, protein
   ids: MetaCyc 3.4.21.38-RXN; BRENDA BS74313
9. fibrinogen + H2O = fibrin + fibrinopeptide A
   enzyme: thrombin (EC 3.4.21.5); venombin A (EC 3.4.21.74)
   note: natural substrates
   ids: SABIO-RK 7031; BRENDA BS365845
10. fibrinogen + H2O = fibrin + fibrinopeptide B
   enzyme: thrombin (EC 3.4.21.5); venombin A (EC 3.4.21.74)
   note: natural substrates
   ids: SABIO-RK 7030; BRENDA BS448585
11. complement component C4 + H2O = complement component C4a + complement component C4b
   enzyme: mannan-binding lectin-associated serine protease-2 (EC 3.4.21.104); complement subcomponent C1s (EC 3.4.21.42)
   note: natural substrates
   ids: SABIO-RK 13479; BRENDA BS74382
12. complement component C2 + H2O = complement component C2a + complement component C2b
   enzyme: mannan-binding lectin-associated serine protease-2 (EC 3.4.21.104); complement subcomponent C1s (EC 3.4.21.42)
   note: natural substrates
   ids: SABIO-RK 13478; BRENDA BS74383
13. chymotrypsin substrate + H2O = peptide + peptide
   enzyme: chymotrypsin (EC 3.4.21.1)
   note: natural substrates, generic, protein
   ids: MetaCyc 3.4.21.1-RXN
14. H2O + complement component protein C4 = complement component protein C4a + complement component protein C4b
   enzyme: mannan-binding lectin-associated serine protease-2 (EC 3.4.21.104); complement subcomponent C1s (EC 3.4.21.42)
   note: Selective cleavage after Arg223 in complement component C2 (-Ser-Leu-Gly-Arg-|-Lys-Ile-Gln-Ile) and after Arg76 in complement component C4 (-Gly-Leu-Gln-Arg-|-Ala-Leu-Glu-Ile).  Mannan-binding lectin (MBL) recognizes patterns of neutral carbohydrates, such as mannose and N-acetylglucosamine, on a wide range of microbial surfaces and is able to initiate activation of the lectin pathway of complement |CITS: [15728497]|. This enzyme displays C1s-like esterolytic activity (cf. EC 3.4.21.42, complement subcomponent C1s). It also cleaves C4 and C2 with efficiencies that are relatively higher than those of EC 3.4.21.42 |CITS: [11527969]|. Belongs in peptidase family S1A.; natural substrates, protein; Cleavage of Arg-|-Ala bond in complement component C4 to form C4a and C4b, and Lys(or Arg)Lys bond in complement component C2 to form C2a and C2b: the "classical" pathway C3 convertase.  Activated from proenzyme C1s in plasma by complement subcomponent C1r . In peptidase family S1 (trypsin family).
   ids: MetaCyc 3.4.21.104-RXN,3.4.21.42-RXN
15. H2O + type-1 transmembrane proteins = cleaved type-1 transmembrane proteins
   enzyme: rhomboid protease (EC 3.4.21.105)
   note: natural substrates, generic, protein
   ids: MetaCyc 3.4.21.105-RXN
16. peptide containing lysine or arginine + H2O = peptide with lysine or arginine at the C-terminal + peptide
   enzyme: matriptase (EC 3.4.21.109)
   note: natural substrates, generic, protein
   ids: MetaCyc 3.4.21.109-RXN
17. H2O + C5a anaphylatoxin = cleaved C5a anaphylatoxin (inactivated)
   enzyme: C5a peptidase (EC 3.4.21.110)
   note: natural substrates
   ids: MetaCyc 3.4.21.110-RXN
18. H2O + ester of hydrophobic-amino acids = non-polar amino acid
   enzyme: aqualysin 1 (EC 3.4.21.111)
   note: natural substrates, generic
   ids: MetaCyc 3.4.21.111-RXN
19. H2O + NS3-NS4A-NS4B-NS5A-NS5B-polyprotein = NS5B protein + NS5A protein + NS4B protein + NS4A protein + NS3 polyprotein peptidase
   enzyme: pestivirus NS3 polyprotein peptidase (EC 3.4.21.113)
   note: natural substrates, generic, polymer, protein
   ids: MetaCyc 3.4.21.113-RXN
20. H2O + [Equine arteritis virus replicase polyprotein 1ab] = [Equine arteritis virus non-structural protein 8] + [Equine arteritis virus non-structural protein 7] + [Equine arteritis virus non-structural protein 6] + [Equine arteritis virus non-structural protein 5] + [Equine arteritis virus non-structural protein 12] + [Equine arteritis virus non-structural protein 11] + [Equine arteritis virus RNA-directed RNA polymerase] + [Equine arteritis virus helicase]
   enzyme: equine arterivirus serine peptidase (EC 3.4.21.114)
   note: natural substrates, generic, polymer, nucleotide, protein
   ids: MetaCyc 3.4.21.114-RXN
21. H2O + IPNV structural polyprotein pVP2-VP4-VP3 = IPNV protease VP4 + IPNV capsid assembly protein VP3 + IPNV capsid protein pVP2
   enzyme: infectious pancreatic necrosis birnavirus Vp4 peptidase (EC 3.4.21.115)
   note: natural substrates, generic, polymer, protein
   ids: MetaCyc 3.4.21.115-RXN
22. H2O + SpoIVB peptidase Precursor = SpoIVB peptidase
   enzyme: SpoIVB peptidase (EC 3.4.21.116)
   note: natural substrates, protein
   ids: MetaCyc 3.4.21.116-RXN
23. H2O + renin-2 precursor = renin-2 light chain + renin-2 heavy chain
   enzyme: kallikrein 13 (EC 3.4.21.119)
   note: natural substrates
   ids: MetaCyc 3.4.21.119-RXN
24. egg glycoprotein Gp43 + H2O = egg glycoprotein Gp41 + peptide
   enzyme: oviductin (EC 3.4.21.120)
   note: natural substrates, generic, protein
   ids: MetaCyc 3.4.21.120-RXN
25. chymotrypsin C substrate + H2O = peptide + peptide
   enzyme: chymotrypsin C (EC 3.4.21.2)
   note: natural substrates, generic, protein
   ids: MetaCyc 3.4.21.2-RXN
26. H2O + factor IX = factor IXa
   enzyme: coagulation factor XIa (EC 3.4.21.27)
   note: natural substrates, protein
   ids: MetaCyc 3.4.21.27-RXN
27. metridin substrate + H2O = peptide + peptide
   enzyme: metridin (EC 3.4.21.3)
   note: natural substrates, generic
   ids: MetaCyc 3.4.21.3-RXN
28. brachyurin substrate + H2O = peptide + H+
   enzyme: brachyurin (EC 3.4.21.32)
   note: natural substrates, generic
   ids: MetaCyc 3.4.21.32-RXN
29. trypsin substrate + H2O = peptide + peptide
   enzyme: trypsin (EC 3.4.21.4)
   note: natural substrates, generic, protein
   ids: MetaCyc 3.4.21.4-RXN
30. complement subcomponent C1s + H2O = activated complement subcomponent C1s
   enzyme: complement subcomponent C1r (EC 3.4.21.41)
   note: natural substrates, protein
   ids: MetaCyc 3.4.21.41-RXN
31. complement component protein C4b + H2O = complement component protein C4c + complement component protein C4d
   enzyme: complement factor I (EC 3.4.21.45)
   note: natural substrates, protein
   ids: MetaCyc 3.4.21.45-RXN
32. complement factor B + H2O = complement factor Ba + complement factor Bb
   enzyme: complement factor D (EC 3.4.21.46)
   note: natural substrates, protein
   ids: MetaCyc 3.4.21.46-RXN
33. H2O + complement 5 alpha chain = C5a anaphylatoxin + complement C5 alpha' chain
   enzyme: classical-complement-pathway C3/C5 convertase (EC 3.4.21.43); alternative-complement-pathway C3/C5 convertase (EC 3.4.21.47)
   note: natural substrates, protein
   ids: MetaCyc 3.4.21.47-RXN
34. protein + H2O + ATP = peptide + ADP + phosphate + H+
   enzyme: Endopeptidase La (EC 3.4.21.53)
   note: natural substrates, generic, protein
   ids: MetaCyc 3.4.21.53-RXN
35. synthetic tetradecapeptide renin substrate + H2O = angiotensin-1 + Leu-Val-Tyr-Ser tetrapeptide
   enzyme: gamma-Renin (EC 3.4.21.54)
   note: natural substrates, generic
   ids: MetaCyc 3.4.21.54-RXN
36. fibrinogen + H2O = fibrinopeptide A + fibrinopeptide B
   enzyme: Venombin AB (EC 3.4.21.55)
   note: natural substrates, generic
   ids: MetaCyc 3.4.21.55-RXN
37. H2O + prothrombin = peptide + thrombin + peptide
   enzyme: coagulation factor Xa (EC 3.4.21.6)
   note: natural substrates, generic
   ids: MetaCyc 3.4.21.6-RXN
38. prothrombin + H2O = peptide + thrombin + peptide
   enzyme: Scutelarin (EC 3.4.21.60)
   note: natural substrates, generic
   ids: MetaCyc 3.4.21.60-RXN
39. H2O + plasminogen = plasmin
   enzyme: t-Plasminogen activator (EC 3.4.21.68); u-Plasminogen activator (EC 3.4.21.73)
   note: natural substrates
   ids: MetaCyc 3.4.21.68-RXN,3.4.21.73-RXN
40. H2O + factor Va = peptide + H+
   enzyme: Protein C (activated) (EC 3.4.21.69)
   note: natural substrates, generic, protein
   ids: MetaCyc 3.4.21.69-RXN
41. fibrin + H2O = peptide + peptide
   enzyme: plasmin (EC 3.4.21.7)
   note: natural substrates, generic
   ids: MetaCyc 3.4.21.7-RXN
42. immunoglobulin A + H2O = fragments of immunoglobulin A
   enzyme: IgA-specific serine endopeptidase (EC 3.4.21.72)
   note: natural substrates, protein
   ids: MetaCyc 3.4.21.72-RXN
43. H2O + fibrinogen = fibrinopeptide A
   enzyme: venombin A (EC 3.4.21.74)
   note: natural substrates, generic
   ids: MetaCyc 3.4.21.74-RXN
44. H2O + protein precursor = mature protein + peptide
   enzyme: Furin (EC 3.4.21.75)
   note: natural substrates, generic, protein
   ids: MetaCyc 3.4.21.75-RXN
45. H2O + semenogelin-1 = fragments of semenogelin-1
   enzyme: semenogelase (EC 3.4.21.77)
   note: natural substrates, protein
   ids: MetaCyc 3.4.21.77-RXN
46. limulus clotting factor B + H2O = activated factor B + peptide
   enzyme: limulus clotting factor C (EC 3.4.21.84)
   note: natural substrates, generic, protein
   ids: MetaCyc 3.4.21.84-RXN
47. coagulogen + H2O = coagulin + peptide
   enzyme: Limulus clotting enzyme (EC 3.4.21.86)
   note: natural substrates, generic
   ids: MetaCyc 3.4.21.86-RXN
48. H2O + repressor LexA = cleaved repressor LexA
   enzyme: Repressor LexA (EC 3.4.21.88)
   note: natural substrates, protein
   ids: MetaCyc 3.4.21.88-RXN
49. peptide with a leader sequence + H2O = peptide + leader sequence
   enzyme: Signal peptidase I (EC 3.4.21.89)
   note: natural substrates, generic
   ids: MetaCyc 3.4.21.89-RXN
50. trypsinogen + H2O = alpha-trypsin chain 1 + alpha-trypsin chain 2
   enzyme: enteropeptidase (EC 3.4.21.9)
   note: natural substrates, protein
   ids: MetaCyc 3.4.21.9-RXN
51. protein + ATP + H2O = peptide + ADP + phosphate + H+
   enzyme: Endopeptidase Clp (EC 3.4.21.92)
   note: natural substrates, generic, protein
   ids: MetaCyc 3.4.21.92-RXN
52. viral precursor polyprotein + H2O = viral precursor polyprotein fragments
   enzyme: hepacivirin (EC 3.4.21.98)
   note: natural substrates, generic, polymer, protein
   ids: MetaCyc 3.4.21.98-RXN
53. H2O + factor XI = factor XIa
   enzyme: coagulation factor XIIa (EC 3.4.21.38)
   note: natural substrates, protein
   ids: MetaCyc RXN-10789
54. H2O + factor VIIIa = peptide + H+
   enzyme: Protein C (activated) (EC 3.4.21.69)
   note: natural substrates, generic, protein
   ids: MetaCyc RXN-10790
55. complement component protein C3b + H2O = complement component protein C3c + complement component protein C3d
   enzyme: complement factor I (EC 3.4.21.45)
   note: natural substrates, protein
   ids: MetaCyc RXN-12909
56. peptide with an internal Lys-Lys bond + H2O = peptide with L-lysine-L-lysine at the C-terminal + peptide
   enzyme: Lys-Lys/Arg-Xaa endopeptidase (EC 3.4.21.121)
   note: natural substrates, generic, protein
   ids: MetaCyc RXN-14341
57. peptide with an internal L-Lys-L-Arg motif + H2O = peptide with lysine-arginine at the C-terminal + peptide
   enzyme: Lys-Lys/Arg-Xaa endopeptidase (EC 3.4.21.121)
   note: natural substrates, generic, protein
   ids: MetaCyc RXN-14342
58. complement C5 precursor + H2O = complement 5 alpha chain + peptide
   enzyme: Lys-Lys/Arg-Xaa endopeptidase (EC 3.4.21.121)
   note: natural substrates, generic, protein
   ids: MetaCyc RXN-14998
59. protein containing an L-serine-L-aspartate motif + H2O = [protein] C-terminal L-serine + N-terminal L-aspartyl-[protein]
   enzyme:  (EC 3.4.21)
   note: natural substrates, generic, protein
   ids: MetaCyc RXN-17474
60. peptide with an internal L-arginine + H2O = [peptide] with a C-terminal L-arginine + peptide
   enzyme: transmembrane protease serine 2 (EC 3.4.21.122)
   note: natural substrates, generic, protein
   ids: MetaCyc RXN-22980
61. H2O + complement component protein C2 = complement component protein C2a + complement component protein C2b
   enzyme: complement subcomponent C1s (EC 3.4.21.42); mannan-binding lectin-associated serine protease-2 (EC 3.4.21.104)
   note: natural substrates, protein
   ids: MetaCyc RXN-7940,RXN-7943
62. H2O + [Equine arteritis virus replicase polyprotein 1a] = [Equine arteritis virus non-structural protein 12] + [Equine arteritis virus non-structural protein 11] + [Equine arteritis virus RNA-directed RNA polymerase] + [Equine arteritis virus helicase]
   enzyme: equine arterivirus serine peptidase (EC 3.4.21.114)
   note: natural substrates, generic, polymer, nucleotide, protein
   ids: MetaCyc RXN-8706
63. H2O + ester of aromatic amino acids = aromatic amino acid
   enzyme: aqualysin 1 (EC 3.4.21.111)
   note: natural substrates, generic
   ids: MetaCyc RXN-8708
64. polypeptide + H2O = peptides
   enzyme: stratum corneum chymotryptic enzyme (EC 3.4.21.117); kallikrein 8 (EC 3.4.21.118); kallikrein 13 (EC 3.4.21.119); tissue kallikrein (EC 3.4.21.35); semenogelase (EC 3.4.21.77); neurosin (EC 3.4.21.B10); prostase (EC 3.4.21.B12); duodenase (EC 3.4.21.B3); stratum corneum tryptic enzyme (EC 3.4.21.B39); kallikrein 9 (EC 3.4.21.B40); kallikrein 10 (EC 3.4.21.B41); hippostasin (EC 3.4.21.B42); kallikrein 12 (EC 3.4.21.B43); kallikrein 14 (EC 3.4.21.B45)
   note: natural substrates, generic, protein
   ids: BRENDA BS361837
65. DPNRKRGWPA + H2O = DPNRKR + GWPA
   enzyme: pestivirus NS3 polyprotein peptidase (EC 3.4.21.113)
   note: natural substrates
   ids: BRENDA BS417935
66. DSSARIRRNAKG + H2O = DSSARIRR + NAKG
   enzyme: Furin (EC 3.4.21.75)
   note: natural substrates, nucleotide
   ids: BRENDA BS417936
67. DSSTKRGGSW + H2O = DSSTKR + GGSW
   enzyme: pestivirus NS3 polyprotein peptidase (EC 3.4.21.113); Flavivirin (EC 3.4.21.91)
   note: natural substrates
   ids: BRENDA BS417937
68. FASGKRSQIG + H2O = FASGKR + SQIG
   enzyme: pestivirus NS3 polyprotein peptidase (EC 3.4.21.113)
   note: natural substrates
   ids: BRENDA BS417944
69. KPGLKRGGAK + H2O = KPGLKR + GGAK
   enzyme: pestivirus NS3 polyprotein peptidase (EC 3.4.21.113); Flavivirin (EC 3.4.21.91)
   note: natural substrates
   ids: BRENDA BS417984
70. LVVYPWTQRF + H2O = LVVYP + WTQRF
   enzyme: prolyl oligopeptidase (EC 3.4.21.26)
   note: natural substrates
   ids: BRENDA BS365314
71. LQYTKRGGVL + H2O = LQYTKR + GGVL
   enzyme: pestivirus NS3 polyprotein peptidase (EC 3.4.21.113)
   note: natural substrates
   ids: BRENDA BS417992
72. trypsinogen + H2O = trypsin
   enzyme: enteropeptidase (EC 3.4.21.9)
   note: natural substrates, protein
   ids: BRENDA BS394535
73. prothrombin + H2O = thrombin + propeptide of thrombin
   enzyme: mannan-binding lectin-associated serine protease-2 (EC 3.4.21.104); coagulation factor Xa (EC 3.4.21.6)
   note: natural substrates, generic, protein
   ids: BRENDA BS394060
74. factor VIIIa + H2O = factor VIII + peptide
   enzyme: cathepsin G (EC 3.4.21.20)
   note: natural substrates, generic
   ids: BRENDA BS393984
75. fibronectin + H2O = peptide fragments
   enzyme: cathepsin G (EC 3.4.21.20)
   note: natural substrates, generic, protein
   ids: BRENDA BS365267
76. factor X + H2O = factor Xa + propeptide
   enzyme: thrombin (EC 3.4.21.5)
   note: natural substrates, generic, protein
   ids: BRENDA BS365579
77. kininogen + H2O = kallidin + kinin heavy chain + kinin light chain
   enzyme: tissue kallikrein (EC 3.4.21.35)
   note: natural substrates
   ids: BRENDA BS370604
78. kininogen + H2O = bradykinin + kinin heavy chain + kinin light chain
   enzyme: tissue kallikrein (EC 3.4.21.35)
   note: natural substrates
   ids: BRENDA BS362017
79. kininogen + H2O = heavy chain of kininogen + light chain of kininogen + bradykinin
   enzyme: plasma kallikrein (EC 3.4.21.34)
   note: natural substrates
   ids: BRENDA BS370665
80. kininogen + H2O = bradykinin + fragments of kininogen
   enzyme: plasma kallikrein (EC 3.4.21.34)
   note: natural substrates, protein
   ids: BRENDA BS365377
81. kininogen + H2O = bradykinin + fragment of kininogen
   enzyme: plasma kallikrein (EC 3.4.21.34)
   note: natural substrates, protein
   ids: BRENDA BS365371
82. plasminogen + H2O = plasmin + propeptide of thrombin
   enzyme: mannan-binding lectin-associated serine protease-2 (EC 3.4.21.104)
   note: natural substrates, generic, protein
   ids: BRENDA BS394037
83. factor VIII + H2O = factor VIIIa + peptide
   enzyme: cathepsin G (EC 3.4.21.20)
   note: natural substrates, generic
   ids: BRENDA BS393983
84. factor VIII + H2O = factor VIIIa + propeptide
   enzyme: thrombin (EC 3.4.21.5)
   note: natural substrates, generic, protein
   ids: BRENDA BS365581
85. factor V + H2O = factor Va + propeptide
   enzyme: thrombin (EC 3.4.21.5)
   note: natural substrates, generic, protein
   ids: BRENDA BS365580
86. von Willebrand factor + H2O = peptide fragments
   enzyme: cathepsin G (EC 3.4.21.20)
   note: natural substrates, generic, protein
   ids: BRENDA BS365268
87. low-molecular-weight kininogen + H2O = GMISLM + KRPPGFSPFR + SSRIG
   enzyme: tissue kallikrein (EC 3.4.21.35)
   note: natural substrates, generic
   ids: BRENDA BS431056
88. low-molecular-weight kininogen + H2O = kallidin + kinin
   enzyme: tissue kallikrein (EC 3.4.21.35)
   note: natural substrates, generic
   ids: BRENDA BS362016
89. low-molecular-weight kininogen + H2O = low-molecular-weight kinin + kallidin
   enzyme: plasma kallikrein (EC 3.4.21.34)
   note: natural substrates, generic
   ids: BRENDA BS394019
90. factor XIII + H2O = factor XIIIa + propeptide
   enzyme: thrombin (EC 3.4.21.5)
   note: natural substrates, generic, protein
   ids: BRENDA BS365583
91. factor XI + H2O = factor XIa + propeptide
   enzyme: thrombin (EC 3.4.21.5)
   note: natural substrates, generic, protein
   ids: BRENDA BS365582
92. prekallikrein + H2O = kallikrein + propeptide of thrombin
   enzyme: mannan-binding lectin-associated serine protease-2 (EC 3.4.21.104)
   note: natural substrates, generic, protein
   ids: BRENDA BS394040
93. prekallikrein + H2O = kallikrein + kallikrein prepeptide
   enzyme: coagulation factor XIIa (EC 3.4.21.38)
   note: natural substrates, generic
   ids: BRENDA BS410949
94. factor XII + H2O = activated factor XII
   enzyme: plasma kallikrein (EC 3.4.21.34)
   note: natural substrates
   ids: BRENDA BS448578
95. pro-sigmaK + H2O = sigmaK + 20 amino acid peptide
   enzyme: SpoIVB peptidase (EC 3.4.21.116)
   note: natural substrates, generic
   ids: BRENDA BS367637
96. high molecular weight kininogen + H2O = bradykinin + fragments of kininogen
   enzyme: plasma kallikrein (EC 3.4.21.34)
   note: natural substrates, protein
   ids: BRENDA BS431009
97. high-molecular-weight kininogen + H2O = high-molecular-weight kinin + bradykinin
   enzyme: plasma kallikrein (EC 3.4.21.34)
   note: natural substrates
   ids: BRENDA BS394007
98. promatrix metalloproteinase-2 + H2O = matrix metalloproteinase-2
   enzyme: chymase (EC 3.4.21.39)
   note: natural substrates
   ids: BRENDA BS402880
99. factor VIII + H2O = activated factor VIII + B domain
   enzyme: coagulation factor Xa (EC 3.4.21.6)
   note: natural substrates
   ids: BRENDA BS393982
100. activated factor VIII + H2O = factor VIII
   enzyme: coagulation factor Xa (EC 3.4.21.6)
   note: natural substrates
   ids: BRENDA BS393914
101. pro-urokinase plasminogen activator + H2O = urokinase plasminogen activator + propeptide of urokinase plasminogen activator
   enzyme: matriptase (EC 3.4.21.109)
   note: natural substrates, generic, protein
   ids: BRENDA BS394045